Organism: Rattus norvegicus
Source: PhosphoSitePlus regulatory sites

Modified sites with a known effect (3):
- Y161 phosphorylation: MLVSIDRyLALVKTM | domain 7tm_1 | function: activity, induced; receptor desensitization, altered | PMID 9837936
- T167 phosphorylation: RYLALVKtMSMGRMR | domain 7tm_1 | function: receptor desensitization, altered; receptor internalization, altered; activity, inhibited | PMID 11807751; 9837936
- Y352 phosphorylation: RKKSREVyQAICRKG | function: activity, induced; receptor desensitization, altered | PMID 9837936

Protein: Bdkrb2 (bradykinin receptor B2)
Protein type: GPCR, family 1; Membrane protein, integral; Membrane protein, multi-pass; Receptor, GPCR
UniProt: P25023
